N-acetyltryptophan
Homo sapiens, Comparative Toxicogenomics Database, MeSH C006392

Effects on cell and tissue processes:
- [sodium arsenite affects amino acid metabolic process] which results in decreased abundance of N-acetyltryptophan, in Hep G2 Cells (PMID 38734222)
- N-acetyltryptophan inhibits the reaction [ochratoxin A results in increased cell death], in HEK293 Cells (PMID 31678613)
- N-acetyltryptophan inhibits the reaction [ochratoxin A results in decreased cell population proliferation], in HEK293 Cells (PMID 31678613)
- N-acetyltryptophan inhibits the reaction [ochratoxin A results in decreased cellular metabolic process], in HEK293 Cells (PMID 31678613)
- N-acetyltryptophan inhibits the reaction [[ochratoxin A results in increased negative regulation of mitotic cell cycle] which affects G0 to G1 transition], in HEK293 Cells, Mitochondria (PMID 31678613)
- N-acetyltryptophan inhibits the reaction [[ochratoxin A results in increased negative regulation of mitotic cell cycle] which results in increased mitotic S phase], in HEK293 Cells, Mitochondria (PMID 31678613)
- N-acetyltryptophan inhibits the reaction [ochratoxin A results in increased reactive oxygen species biosynthetic process], in HEK293 Cells, Intracellular Space (PMID 31678613)
- N-acetyltryptophan inhibits the reaction [ochratoxin A affects regulation of mitochondrial membrane potential], in HEK293 Cells, Mitochondria (PMID 31678613)
